Pathway: pyridoxine 5'-phosphate biosynthesis
Organism: Geotalea daltonii (strain DSM 22248 / JCM 15807 / FRC-32) (Geobacter daltonii)

Class: Cofactor biosynthesis

Sub-pathway: pyridoxine 5'-phosphate from D-erythrose 4-phosphate
Step 5 of 5: Pyridoxine 5'-phosphate synthase, gene pdxJ (Geob_3418), UniProt B9M5K2, EC 2.6.99.2
  3-amino-2-oxopropyl phosphate + 1-deoxy-D-xylulose 5-phosphate = pyridoxine 5'-phosphate + phosphate + 2 H2O + H(+) [RHEA:15265]
  Location: Cytoplasm
  Function: Catalyzes the complicated ring closure reaction between the two acyclic compounds 1-deoxy-D-xylulose-5-phosphate (DXP) and 3-amino-2-oxopropyl phosphate (1-amino-acetone-3-phosphate or AAP) to form pyridoxine 5'-phosphate (PNP) and inorganic phosphate.
  Evidence for the pathway: by sequence model
